MNXR192325: reaction in the MetaNetX namespace

Reaction: arsenate + 2 e(-) = arsenite + H2O
Not balanced or not checked.
Compounds:
- arsenate (MNXM1137656; chebi:48597), HAsO4, charge -2, SMILES [H]O[As](=O)([O-])[O-]
- e(-) (MNXM861; chebi:10545)
- arsenite (MNXM739272; chebi:29242), H2AsO3, charge -1, SMILES [H]O[As]([O-])O[H]
- H2O (WATER; mnx:WATER), H2O, charge 0, SMILES [H]O[H]

The same reaction in each source database:
- ModelSEED rxn43176: 3 H+ + Arsenate + 2 e- = H2O + Arsenite
